Fructose and mannose metabolism in Rhodotorula toruloides
Subsystem of rhto, a genome-scale metabolic model of Rhodotorula toruloides. It holds 19 reactions and 19 genes.

1. D-fructose 1-phosphate D-glyceraldehyde-3-phosphate-lyase (r_0322), EC 4.1.2.13
   D-fructose 1-phosphate ⇌ D-glyceraldehyde + dihydroxyacetone phosphate  (cytoplasm)
   Genes: RHTO_03043
   Note: Included by getModelFromHomology

2. fructose-bisphosphate aldolase (r_0450), EC 4.1.2.13
   D-fructose 1,6-bisphosphate ⇌ dihydroxyacetone phosphate + glyceraldehyde 3-phosphate  (cytoplasm)
   Genes: RHTO_03043
   Note: Included by getModelFromHomology

3. sedoheptulose 1,7-bisphosphate D-glyceraldehyde-3-phosphate-lyase (r_0990), EC 4.1.2.13
   sedoheptulose 1,7-bisphosphate ⇌ D-erythrose 4-phosphate + dihydroxyacetone phosphate  (cytoplasm)
   Genes: RHTO_03043
   Note: Included by getModelFromHomology

4. triose-phosphate isomerase (r_1054), EC 5.3.1.1
   dihydroxyacetone phosphate ⇌ glyceraldehyde 3-phosphate  (cytoplasm)
   Genes: RHTO_01329
   Note: Included by getModelFromHomology

5. D-sorbitol dehydrogenase (D-fructose producing) (r_0323), EC 1.1.1.14
   D-glucitol + NAD → D-fructose + H+ + NADH  (cytoplasm)
   Genes: RHTO_01629 or RHTO_01970
   Note: Included by getModelFromHomology

6. hexokinase (D-fructose:ATP) (r_0533), EC 2.7.1.1
   ATP + D-fructose → ADP + D-fructose 6-phosphate + H+  (cytoplasm)
   Genes: RHTO_06072 or RHTO_06870
   Note: Included by getModelFromHomology

7. 6-phosphofructo-2-kinase (r_0090), EC 2.7.1.105
   ATP + D-fructose 6-phosphate → ADP + beta-D-fructose 2,6-bisphosphate + H+  (cytoplasm)
   Genes: RHTO_02818
   Note: Included by getModelFromHomology

8. fructose-2,6-bisphosphate 2-phosphatase (r_0448), EC 3.1.3.46
   beta-D-fructose 2,6-bisphosphate + H2O → D-fructose 6-phosphate + phosphate  (cytoplasm)
   Genes: RHTO_00056 or RHTO_02818
   Note: Included by getModelFromHomology

9. mannose-6-phosphate isomerase (r_0723), EC 5.3.1.8
   D-mannose 6-phosphate ⇌ D-fructose 6-phosphate  (cytoplasm)
   Genes: RHTO_04622
   Note: Included by getModelFromHomology

10. phosphofructokinase (r_0886), EC 2.7.1.11
   ATP + D-fructose 6-phosphate → ADP + D-fructose 1,6-bisphosphate + H+  (cytoplasm)
   Genes: RHTO_00494
   Note: Included by getModelFromHomology

11. fructose-bisphosphatase (r_0449), EC 3.1.3.11
   D-fructose 1,6-bisphosphate + H2O → D-fructose 6-phosphate + phosphate  (cytoplasm)
   Genes: RHTO_03046
   Note: Included by getModelFromHomology

12. mannitol dehydrogenase (t_0002), EC 1.1.1.138
   D-mannitol + NADP(+) ⇌ D-fructose + H+ + NADPH  (cytoplasm)
   Genes: RHTO_00373 or RHTO_03444 or RHTO_03473 or RHTO_07844
   Note: Included by getModelFromHomology

13. dihydroxyacetone kinase (r_0354), EC 2.7.1.28, 2.7.1.29
   ATP + glycerone → ADP + dihydroxyacetone phosphate + H+  (cytoplasm)
   Genes: RHTO_04669
   Note: Included by getModelFromHomology

14. hexokinase (D-glucose:ATP) (r_0534), EC 2.7.1.1, 2.7.1.2
   ATP + D-glucose → ADP + D-glucose 6-phosphate + H+  (cytoplasm)
   Genes: RHTO_06072 or RHTO_06870
   Note: Included by getModelFromHomology

15. hexokinase (D-mannose:ATP) (r_0535), EC 2.7.1.1
   ATP + D-mannose → ADP + D-mannose 6-phosphate + H+  (cytoplasm)
   Genes: RHTO_06072 or RHTO_06870
   Note: Included by getModelFromHomology

16. phosphomannomutase (r_0902), EC 5.4.2.8
   D-mannose 1-phosphate ⇌ D-mannose 6-phosphate  (cytoplasm)
   Genes: RHTO_04193
   Note: Included by getModelFromHomology

17. L-sorbitol dehydrogenase (L-sorbose-producing) (r_0691), EC 1.1.1.14
   L-glucitol + NAD → H+ + L-sorbose + NADH  (cytoplasm)
   Genes: RHTO_01629 or RHTO_01970
   Note: Included by getModelFromHomology

18. mannose-1-phosphate guanylyltransferase (r_0722), EC 2.7.7.13
   D-mannose 1-phosphate + GTP + H+ → diphosphate + GDP-alpha-D-mannose  (cytoplasm)
   Genes: RHTO0S_05e02982g or RHTO_02463
   Note: Included by getModelFromHomology

19. phosphofructokinase (s7p) (r_0887), EC 2.7.1.11
   ATP + sedoheptulose 7-phosphate → ADP + H+ + sedoheptulose 1,7-bisphosphate  (cytoplasm)
   Genes: RHTO_00494
   Note: Included by getModelFromHomology

Genes: RHTO_02818, RHTO_03043, RHTO_01629, RHTO_01970, RHTO_04669, RHTO_00056, RHTO_03046, RHTO_06072, RHTO_06870, RHTO0S_05e02982g, RHTO_02463, RHTO_04622, RHTO_00494, RHTO_04193, RHTO_01329, RHTO_00373, RHTO_03444, RHTO_03473, RHTO_07844